MNXR189757: 3-Oxopropionyl Coenzyme A:NAD+ Oxidoreductase

Reaction: malonyl-CoA + 2 H(+) + NADPH = 3-oxopropanoyl-CoA + NADP(+) + H2O
Mass and charge balanced.
Compounds:
- malonyl-CoA (MNXM1106093; chebi:57384), C24H33N7O19P3S, charge -5, SMILES CC(C)(COP(=O)([O-])OP(=O)([O-])OC[C@H]1O[C@@H](N2C=NC3=C2N=CN=C3N)[C@H](O)[C@@H]1OP(=O)([O-])[O-])[C@@H](O)C(=O)NCCC(=O)NCCSC(=O)CC(=O)[O-]
- H(+) (MNXM1; mnx:PROTON), H, charge 1, SMILES [H+]
- NADPH (MNXM738702; chebi:57783), C21H26N7O17P3, charge -4, SMILES NC(=O)C1=CN([C@@H]2O[C@H](COP(=O)([O-])OP(=O)([O-])OC[C@H]3O[C@@H](N4C=NC5=C4N=CN=C5N)[C@H](OP(=O)([O-])[O-])[C@@H]3O)[C@@H](O)[C@H]2O)C=CC1
- 3-oxopropanoyl-CoA (MNXM1364254; chebi:84996), C24H34N7O18P3S, charge -4, SMILES CC(C)(COP(=O)([O-])OP(=O)([O-])OC[C@H]1O[C@@H](N2C=NC3=C2N=CN=C3N)[C@H](O)[C@@H]1OP(=O)([O-])[O-])[C@@H](O)C(=O)NCCC(=O)NCCSC(=O)CC=O
- NADP(+) (MNXM5; chebi:58349), C21H25N7O17P3, charge -3, SMILES NC(=O)C1=CC=C[N+]([C@@H]2O[C@H](COP(=O)([O-])OP(=O)([O-])OC[C@H]3O[C@@H](N4C=NC5=C4N=CN=C5N)[C@H](OP(=O)([O-])[O-])[C@@H]3O)[C@@H](O)[C@H]2O)=C1
- H2O (WATER; mnx:WATER), H2O, charge 0, SMILES [H]O[H]

The same reaction in each source database:
- BiGG HMR_9803 (3-Oxopropionyl Coenzyme A:NAD+ Oxidoreductase): H2O H2O + Nicotinamide adenine dinucleotide phosphate + 3-Oxopropionyl Coenzyme A = 2 H+ + Malonyl CoA C24H33N7O19P3S + Nicotinamide adenine dinucleotide phosphate - reduced
- KEGG R00744 (3-oxopropionyl-CoA:NAD+ oxidoreductase): Malonyl-CoA + NADPH + H+ <=> 3-Oxopropionyl-CoA + NADP+ + H2O
- ModelSEED rxn14318 (3-oxopropionyl-CoA:NAD+ oxidoreductase; R00744): NADPH + 2 H+ + Malonyl-CoA = H2O + NADP + 3-Oxopropionyl-CoA
